# CEP135
Type: protein
Organism: Homo sapiens
Identifier: Q66GS9
Protein name: Centrosomal protein of 135 kDa

Targets:
CEP135 up-regulates the activity of CENPJ by binding. PMID 23511974
CEP135 up-regulates the activity of SASS6 by binding. PMID 23511974
CEP135 up-regulates the activity of Tubulin (protein family) by binding. PMID 27477386